MNXR177292: RXN-8719.c

Reaction: 1,2,3,4,6-pentakis-O-galloyl-beta-D-glucose (MNXM2901) + O2 (MNXM735438) = tellimagrandin II (MNXM727913) + 2 H2O (WATER)
Not balanced or not checked.
Compounds:
- 1,2,3,4,6-pentakis-O-galloyl-beta-D-glucose (MNXM2901; chebi:145902), C41H31O26, charge -1, SMILES O=C(OC[C@H]1O[C@@H](OC(=O)C2=CC(O)=C([O-])C(O)=C2)[C@H](OC(=O)C2=CC(O)=C(O)C(O)=C2)[C@@H](OC(=O)C2=CC(O)=C(O)C(O)=C2)[C@@H]1OC(=O)C1=CC(O)=C(O)C(O)=C1)C1=CC(O)=C(O)C(O)=C1
- O2 (MNXM735438; chebi:15379), O2, charge 0, SMILES O=O
- tellimagrandin II (MNXM727913; chebi:145905), C41H28O26, charge -2, SMILES O=C(O[C@@H]1O[C@@H]2COC(=O)C3=C(C(O)=C(O)C(O)=C3)C3=C(C=C(O)C(O)=C3[O-])C(=O)O[C@H]2[C@H](OC(=O)C2=CC(O)=C(O)C(O)=C2)[C@H]1OC(=O)C1=CC(O)=C(O)C(O)=C1)C1=CC(O)=C([O-])C(O)=C1
- H2O (WATER; mnx:WATER), H2O, charge 0, SMILES [H]O[H]
EC numbers: 1.10.3.-

The same reaction in each source database:
- ModelSEED rxn25104 (RXN-8719.c): O2 + 2 H+ + Pentagalloyl-beta-D-glucose = 2 H2O + Eugeniin
